Organisms with evidence: Escherichia coli str. K-12 substr. MG1655, Cupriavidus necator H16, Methanococcus aeolicus, Lactococcus lactis subsp. lactis bv. diacetylactis, Klebsiella pneumoniae, Pseudomonas aeruginosa, Saccharomyces cerevisiae, Methanocaldococcus jannaschii, Leptospira interrogans serovar Lai str. 56601, Mycosarcoma maydis, Arabidopsis thaliana, Nostoc punctiforme PCC 73102, Homo sapiens, Pseudomonas deceptionensis, Rattus norvegicus, Salmonella enterica subsp. enterica serovar Typhimurium str. LT2, Methanothermobacter thermautotrophicus
Source: MetaCyc
The source copy stores no step order; order and directions below are inferred from shared metabolites.

Reaction steps:
1. H+ + 2 pyruvate => (S)-2-acetolactate + CO2 (EC 2.2.1.6)
   enzyme: acetolactate synthase [Escherichia coli], encoded by ilvM (b3769); cofactors: FAD, thiamine diphosphate; inhibited by sulfometuron methyl, glyoxylate; located in cytosol
   enzyme: (S)-2-acetolactate synthase [Ralstonia eutropha], encoded by ilvH (Q0KCU3) + ilvB (Q0KCU4); cofactors: FAD, thiamine diphosphate; inhibited by L-leucine, L-isoleucine, 3-methyl-2-oxobutanoate, (2R)-2,3-dihydroxy-3-methylbutanoate, L-valine
   enzyme: pyruvate:pyruvate acetaldehydetransferase (decarboxylating) [Methanococcus aeolicus], encoded by ilvB (O08353) + ilvN (O08354); cofactors: a flavin, thiamine diphosphate, Mg2+; inhibited by L-isoleucine (competitive), L-valine (competitive)
   enzyme: α-acetolactate synthase [Lactococcus lactis], encoded by als (Q7DAV2)
   enzyme: acetolactate synthase [Escherichia coli], encoded by ilvB (b3671) + ilvN (b3670); cofactors: FAD, thiamine diphosphate, Mg2+; inhibited by L-leucine, 2-oxobutanoate, L-valine; located in cytosol
   enzyme: acetolactate synthase [Escherichia coli], encoded by ilvI (b0077) + ilvH (b0078); cofactors: thiamine diphosphate, FAD, Mg2+; inhibited by L-isoleucine, L-valine, sulfometuron methyl, L-leucine; located in cytosol
   enzyme: acetolactate synthase [Klebsiella pneumoniae], encoded by budB (P27696); cofactors: thiamine diphosphate
   enzyme: acetolactate synthase [Escherichia coli], encoded by ilvG (b4488)
2. (S)-2-acetolactate + NADPH + H+ => (2R)-2,3-dihydroxy-3-methylbutanoate + NADP+ (EC 1.1.1.86)
   enzyme: (R)-2,3-dihydroxy-3-methylbutanoate isomeroreductase [Ralstonia eutropha], encoded by ilvC (H16_A1037); cofactors: Mg2+; inhibited by L-isoleucine, L-valine, L-leucine
   enzyme: (2R)-2,3-dihydroxy-3-methylbutanoate:NADP+ oxidoreductase (isomerizing) [Escherichia coli], encoded by ilvC (b3774); cofactors: Mg2+; inhibited by 2-methylphosphinoyl-2-hydroxyacetate (competitive), N-hydroxy-N-isopropyloxamate (irreversible), 2,3-dihydroxy-3-methylbutanoate (noncompetitive), NADP+ (competitive); located in cytosol
3. (2R)-2,3-dihydroxy-3-methylbutanoate => 3-methyl-2-oxobutanoate + H2O (EC 4.2.1.9)
   enzyme: (R)-2,3-dihydroxy-3-methylbutanoate dehydratase [Ralstonia eutropha], encoded by ilvD (Q0K7F8); inhibited by L-leucine, L-valine
   enzyme: 2,3-dihydroxy-isovalerate dehydratase [Escherichia coli], encoded by ilvD (b3771); cofactors: a [4Fe-4S] iron-sulfur cluster; inhibited by p-chloromercuribenzoate, sodium fluoride; located in cytosol
   enzyme: 2,3-dihydroxy-isovalerate dehydratase, gene not recorded (protein dihydroxy acid dehydratase subunit); cofactors: an iron-sulfur cluster, Fe2+, Co2+, Ni2+; inhibited by oxygen, hydrogen cyanide, Cu2+
   enzyme: 2,3-dihydroxy-isovalerate dehydratase [Methanococcus aeolicus], encoded by ilvD
4. L-valine + 2-oxoglutarate <=> L-glutamate + 3-methyl-2-oxobutanoate (EC 2.6.1.42)
   enzyme: L-valine:2-oxoglutarate aminotransferase [Pseudomonas aeruginosa], encoded by ilvE (PA5013); cofactors: pyridoxal 5'-phosphate
   enzyme: branched chain amino acid transaminase, gene not recorded; inhibited by 3-methyl-2-oxobutanoate, (S)-3-methyl-2-oxopentanoate, 4-methyl-2-oxopentanoate
   enzyme: valine transaminase [Escherichia coli], encoded by ilvE (b3770); cofactors: pyridoxal 5'-phosphate; located in cytosol
   enzyme: L-valine:2-oxoglutarate aminotransferase [Methanococcus aeolicus], encoded by ilvE (A6UWA0)
   enzyme: L-valine:2-oxoglutarate aminotransferase [Saccharomyces cerevisiae], encoded by BAT1 (YHR208W)
5. acetyl-CoA + 3-methyl-2-oxobutanoate + H2O => (2S)-2-isopropylmalate + coenzyme A + H+ (EC 2.3.3.13)
   enzyme: 2-isopropylmalate synthase [Escherichia coli], encoded by leuA (b0074); inhibited by L-leucine; located in cytosol
   follows step 3
6. (2S)-2-isopropylmalate <=> 2-isopropylmaleate + H2O (EC 4.2.1.33)
   enzyme: (2S)-2-isopropylmalate hydro-lyase (2-isopropylmaleate-forming) [Methanocaldococcus jannaschii], encoded by leuC (MJ0499) + leuD (MJ1277); cofactors: a [4Fe-4S] iron-sulfur cluster
   enzyme: (2S)-2-isopropylmalate hydro-lyase (2-isopropylmaleate-forming) [Leptospira interrogans], encoded by leuC (LA_2095) + leuD (LA_2096)
   enzyme: 3-isopropylmalate dehydratase [Ustilago maydis], encoded by leu1 (UMAG_06010)
7. 2-isopropylmaleate + H2O <=> (2R,3S)-3-isopropylmalate (EC 4.2.1.33)
   enzyme: (2R,3S)-3-isopropylmalate hydro-lyase (2-isopropylmaleate-forming) [Leptospira interrogans], encoded by leuC (LA_2095) + leuD (LA_2096)
   enzyme: (2R,3S)-3-isopropylmalate hydro-lyase (2-isopropylmaleate-forming) [Methanocaldococcus jannaschii], encoded by leuC (MJ0499) + leuD (MJ1277)
8. (2R,3S)-3-isopropylmalate + NAD+ => (2S)-2-isopropyl-3-oxosuccinate + NADH + H+ (EC 1.1.1.85)
   enzyme: 3-isopropylmalate dehydrogenase (decarboxylating) [Escherichia coli], encoded by dmlA (b1800); located in cytosol
   enzyme: 3-isopropylmalate dehydrogenase [Escherichia coli], encoded by leuB (b0073); cofactors: Mg2+, Mn2+; located in cytosol
   enzyme: D-malate/3-isopropylmalate dehydrogenase (decarboxylating) [Saccharomyces cerevisiae], encoded by LEU2 (YCL018W)
   enzyme: D-malate/3-isopropylmalate dehydrogenase (decarboxylating) [Arabidopsis thaliana], encoded by IMDH3 (At5g14200); located in chloroplast
   enzyme: D-malate/3-isopropylmalate dehydrogenase (decarboxylating) [Leptospira interrogans], encoded by leuB (LA_2152)
   enzyme: D-malate/3-isopropylmalate dehydrogenase (decarboxylating) [Methanocaldococcus jannaschii], encoded by MJ0720
   enzyme: D-malate/3-isopropylmalate dehydrogenase (decarboxylating) [Nostoc punctiforme], encoded by hphB (B2J8P1)
9. H+ + (2S)-2-isopropyl-3-oxosuccinate => 4-methyl-2-oxopentanoate + CO2 (spontaneous)
   enzyme: 3-isopropylmalate dehydrogenase [Saccharomyces cerevisiae], encoded by LEU2 (YCL018W)
   enzyme: 3-isopropylmalate dehydrogenase 1, chloroplastic [Arabidopsis thaliana], encoded by IMDH3 (At5g14200); located in chloroplast
   enzyme: 3-isopropylmalate dehydrogenase [Leptospira interrogans], encoded by leuB (LA_2152)
   enzyme: 3-isopropylmalate/3-methylmalate dehydrogenase [Methanocaldococcus jannaschii], encoded by MJ0720
   enzyme: enzyme [Nostoc punctiforme], encoded by hphB (B2J8P1)
   enzyme: D-malate dehydrogenase [decarboxylating] [Escherichia coli], encoded by dmlA (b1800); located in cytosol
   enzyme: 3-isopropylmalate dehydrogenase [Escherichia coli], encoded by leuB (b0073); located in cytosol
10. L-glutamate + 4-methyl-2-oxopentanoate <=> L-leucine + 2-oxoglutarate (EC 2.6.1.6, 2.6.1.42)
   enzyme: L-leucine:2-oxoglutarate aminotransferase [Methanococcus aeolicus], encoded by ilvE (A6UWA0)
   enzyme: L-leucine:2-oxoglutarate aminotransferase [Saccharomyces cerevisiae], encoded by BAT1 (YHR208W)
   enzyme: L-leucine:2-oxoglutarate aminotransferase [Pseudomonas aeruginosa], encoded by ilvE (PA5013)
   enzyme: leucine aminotransferase [Escherichia coli], encoded by tyrB (b4054); cofactors: pyridoxal 5'-phosphate; inhibited by L-tyrosine, 3-methyl-2-oxobutanoate, L-leucine; located in cytosol
   enzyme: L-leucine:2-oxoglutarate aminotransferase [Arabidopsis thaliana], encoded by TAA1 (At1g70560); located in cytoplasm
   enzyme: leucine transaminase [Escherichia coli], encoded by ilvE (b3770); cofactors: pyridoxal 5'-phosphate; located in cytosol
11. L-threonine => (2Z)-2-aminobut-2-enoate + H2O
   enzyme: threonine dehydratase [Escherichia coli], encoded by tdcB (b3117); cofactors: pyridoxal 5'-phosphate; activated by AMP (allosteric); inhibited by 2-oxobutanoate (competitive), a 2-oxo acid, glyoxylate, D-serine (competitive), pyruvate, D-threonine (competitive); located in cytosol
   enzyme: threonine deaminase [Escherichia coli], encoded by ilvA (b3772); cofactors: pyridoxal 5'-phosphate; activated by L-valine; inhibited by L-isoleucine, L-leucine, L-cysteine, isoleucine tetrazole, D-cysteine; located in cytosol
   enzyme: threonine deaminase [Homo sapiens], encoded by SDS (P20132), SDSL (Q96GA7)
12. (2Z)-2-aminobut-2-enoate => 2-iminobutanoate (spontaneous)
   enzyme: Cystathionine gamma-lyase [Homo sapiens], encoded by CTH (P32929)
   enzyme: L-serine dehydratase/L-threonine deaminase [Homo sapiens], encoded by SDS (P20132)
   enzyme: Serine dehydratase-like [Homo sapiens], encoded by SDSL (Q96GA7)
   enzyme: L-threonine dehydratase catabolic TdcB [Escherichia coli], encoded by tdcB (b3117); located in cytosol
   enzyme: L-threonine dehydratase biosynthetic IlvA [Escherichia coli], encoded by ilvA (b3772); located in cytosol
   enzyme: L-methionine gamma-lyase [Pseudomonas deceptionensis], encoded by megL (SAMN04489800_2602)
   enzyme: Cystathionine gamma-synthase [Escherichia coli], encoded by metB (b3939); located in cytosol
   enzyme: Cystathionine gamma-lyase [Rattus norvegicus], encoded by Cth (P18757)
   enzyme: Cystathionine gamma-lyase [Saccharomyces cerevisiae], encoded by CYS3 (YAL012W)
13. 2-iminobutanoate + H2O => 2-oxobutanoate + ammonium (EC 3.5.99.10; spontaneous)
   enzyme: 2-iminobutanoate deaminase [Salmonella enterica], encoded by ridA (STM4458)
14. H+ + pyruvate + 2-oxobutanoate => (S)-2-aceto-2-hydroxybutanoate + CO2 (EC 2.2.1.6)
   enzyme: pyruvate:2-oxobutanoate acetaldehydetransferase (decarboxylating) [Methanococcus aeolicus], encoded by ilvB (O08353) + ilvN (O08354)
   enzyme: acetohydroxybutanoate synthase [Escherichia coli], encoded by ilvB (b3671) + ilvN (b3670); cofactors: thiamine diphosphate, FAD, Mg2+; inhibited by L-valine; located in cytosol
   enzyme: (S)-2-aceto-2-hydroxybutanoate synthase [Ralstonia eutropha], encoded by ilvH (Q0KCU3) + ilvB (Q0KCU4)
   enzyme: acetohydroxybutanoate synthase [Escherichia coli], encoded by ilvM (b3769); cofactors: FAD, thiamine diphosphate; inhibited by L-valine, L-leucine; located in cytosol
   enzyme: acetohydroxybutanoate synthase [Escherichia coli], encoded by ilvI (b0077) + ilvH (b0078); cofactors: thiamine diphosphate, Mg2+, FAD; inhibited by L-valine, L-leucine; located in cytosol
   enzyme: 2-aceto-2-hydroxy-butyrate synthase [Escherichia coli], encoded by ilvG (b4488)
15. H+ + (S)-2-aceto-2-hydroxybutanoate + NADPH => (R)-2,3-dihydroxy-3-methylpentanoate + NADP+ (EC 1.1.1.86)
   enzyme: (R)-2,3-dihydroxy-3-methylpentanoate:NADP+ oxidoreductase (isomerizing) [Escherichia coli], encoded by ilvC (b3774); located in cytosol
   enzyme: (R)-2,3-dihydroxy-3-methylpentanoate isomeroreductase [Ralstonia eutropha], encoded by ilvC (H16_A1037)
16. (R)-2,3-dihydroxy-3-methylpentanoate => (S)-3-methyl-2-oxopentanoate + H2O (EC 4.2.1.9)
   enzyme: 2,3-dihydroxy-3-methylvalerate hydro-lyase [Escherichia coli], encoded by ilvD (b3771); cofactors: a [4Fe-4S] iron-sulfur cluster; inhibited by sodium fluoride, p-chloromercuribenzoate; located in cytosol
   enzyme: dihydroxy-acid dehydratase [Methanothermobacter thermautotrophicus], encoded by ilvDD (MTH_1449)
   enzyme: 2,3-dihydroxy-3-methylvalerate hydro-lyase, gene not recorded (protein dihydroxy acid dehydratase subunit); cofactors: an iron-sulfur cluster, Fe2+, Co2+, Ni2+; inhibited by hydrogen cyanide, oxygen, Cu2+
   enzyme: (R)-2,3-dihydroxy-3-methylpentanoate dehydratase [Ralstonia eutropha], encoded by ilvD (Q0K7F8)
   enzyme: 2,3-Dihydroxy-3-methylvalerate dehydratase [Methanococcus aeolicus], encoded by ilvD
17. L-glutamate + (S)-3-methyl-2-oxopentanoate <=> L-isoleucine + 2-oxoglutarate (EC 2.6.1.42)
   enzyme: L-isoleucine:2-oxoglutarate aminotransferase [Saccharomyces cerevisiae], encoded by BAT1 (YHR208W)
   enzyme: branched-chain-amino-acid aminotransferase [Methanothermobacter thermautotrophicus], encoded by ilvE (MTH_1430); cofactors: pyridoxal 5'-phosphate
   enzyme: isoleucine transaminase [Escherichia coli], encoded by ilvE (b3770); cofactors: pyridoxal 5'-phosphate; located in cytosol
   enzyme: L-isoleucine:2-oxoglutarate aminotransferase [Pseudomonas aeruginosa], encoded by ilvE (PA5013); cofactors: pyridoxal 5'-phosphate
   enzyme: L-isoleucine:2-oxoglutarate aminotransferase [Methanococcus aeolicus], encoded by ilvE (A6UWA0)

Genes (35): ilvM, ilvH, ilvB, ilvN, als, ilvI, budB, ilvG, ilvC, ilvD, ilvE, BAT1, leuA, leuC, leuD, leu1, dmlA, leuB, LEU2, IMDH3, MJ0720, hphB, tyrB, TAA1, tdcB, ilvA, SDS, SDSL, CTH, megL, metB, Cth, CYS3, ridA, ilvDD

The pathway described above is: superpathway of branched chain amino acid biosynthesis

Identifier: BRANCHED-CHAIN-AA-SYN-PWY
Synonyms: superpathway of L-leucine, L-valine, and L-isoleucine biosynthesis
Pathway class: Amino Acid Biosynthesis
Sub-pathways: L-valine biosynthesis; L-isoleucine biosynthesis I (from threonine); L-leucine biosynthesis
Linked pathways: L-threonine -> L-threonine biosynthesis
Expected taxonomic range: Eukaryota; Bacteria
Key reactions: threonine deaminase
